Ssr4: innate immunity interactions
Curated in InnateDB. Organism: Mus musculus.

- Eed interacts with Ssr4 (physical association). coimmunoprecipitation, stem cell, embryo, PMID 24457600; affinity chromatography technology, PMID 24457600